bZIP transcription factor complex, ATF3-ATF3
Organism: Homo sapiens
Complex Portal accession: CPX-6465
Assembly: Homodimer

Transcription factor complex which binds to a specific DNA consensus sequence to regulate transcription. The homodimer appears to act as a transcriptional repressor, modulating the immune response, atherogenesis, cell cycle, apoptosis, and glucose homeostasis. ATF3 is an adaptive-response gene, expressed at low levels in normal and quiescent cells but its expression is increased by cytokines, cell death-inducing agents, and physiological stresses. The ATF3 gene also includes a number of isoforms lacking the bzip domain, expression of which antagonize the transcriptional activity of ATF3.

Properties: Dimerization is mediated by the basic leucine-zipper (bZIP) 60-80 amino acid domain, consisting of a highly conserved DNA binding basic region and a more diversified leucine zipper dimerization region. The latter domain adopts an alpha helical structure where leucine, or leucine-like, side chains line up on the same side of the helix and interact with the alpha helix of the leucine zipper of the other family member to enable dimer formation. DNA binding specificity appears to be linked to low-affinity binding sites which guide transcription factors to their cognate target sites.

Gene Ontology: RNA polymerase II transcription regulatory region sequence-specific DNA binding (GO:0000977); RNA polymerase II transcription regulator complex (GO:0090575); DNA-binding transcription repressor activity, RNA polymerase II-specific (GO:0001227); negative regulation of transcription by RNA polymerase II (GO:0000122); nucleus (GO:0005634)

Components:
1. ATF3 (Cyclic AMP-dependent transcription factor ATF-3, UniProt P18847), 2 copies

Evidence: physical interaction evidence used in manual assertion (ECO:0000353); intact:EBI-26588783
References: PMID 32922364, PMID 28186491, PMID 23661758, PMID 7515060